TGFB1 (transforming growth factor, beta 1)
Signalling relations curated in SPIKE. Organism: Homo sapiens.

- Member of: TGF-beta (family)
- Upstream: EGR1 activates (+) TGFB1 by transcription regulation [Thiel G 2002, PMID 12384981]
- Upstream: Mi-2/NuRD inhibits (-) TGFB1. Demethylation of histones H3K4 [Chi 2010, PMID 20574448]
- Downstream: TGFB1 activates (+) MITF by transcription regulation. In the optic vesicle [Muller 2007, PMID 17728349]
- Downstream: TGFB1 inhibits (-) NOS2 by indirect [Lagadec 1999, PMID 10362813]
- Interacts with: DCN (IP) [PMID 16189514]; ACVRL1 [PMID 10716993]; FNTA (IP) [PMID 16189514]; ATP6V0A4 [PMID 2119582]; LTBP4 (IP) [PMID 16713569]; APP [PMID 12867422, 16189514]; ITGB8 (IP) [PMID 16189514]; COL2A1 (IP) [PMID 16189514]; LAMB1 (Y2H) [PMID 20936779]; BGN (IP) [PMID 16189514]; VTN (IP) [PMID 16189514]; YWHAE (IP) [PMID 16189514]; FMOD (IP) [PMID 16189514]; SPARC (IP) [PMID 16189514]; EIF3I (IP) [PMID 16189514]; ENG (IP) [PMID 16189514]; MMP2 (IP) [PMID 16189514]; TGFBR2 [PMID 7852346, 11382746]; TGFBR3 [PMID 8106553, 11278442]; TGFBR1 [PMID 7852346]